# Serine hydroxymethyltransferase (gene SHMT1, UniProt A8MYA6, HMDBP08981, locus 17p11.2)

Organism: Homo sapiens
Type: enzyme
General function: Involved in catalytic activity
Specific function: Interconversion of serine and glycine
Domains: SHMT (PF00464)

## Associated metabolites
Pyridoxal 5'-phosphate; L-Serine

## Gene Ontology
Function: methyltransferase activity; transferase activity, transferring one-carbon groups; pyridoxal phosphate binding; cofactor binding; glycine hydroxymethyltransferase activity; transferase activity; binding; catalytic activity
Process: l-serine metabolic process; glycine metabolic process; serine family amino acid metabolic process; cellular amino acid metabolic process; cellular amino acid and derivative metabolic process; cellular metabolic process; metabolic process

## References
PMID 16625196